Sodium- and chloride-dependent taurine transporter (gene SLC6A6, UniProt Q9MZ34, BMDBP02539)

Organism: Bos taurus
Type: enzyme
General function: Involved in taurine:sodium symporter activity
Specific function: Sodium-dependent taurine and beta-alanine transporter.

Associated metabolites
Taurine